Operon: yicC
Organism: Escherichia coli K-12 MG1655
Source: RegulonDB 14.5
Location: 3816676-3817539, forward strand
Promoter sequences: the transcription start is the capital letter

Genes in order:
1. yicC (b3644): putative RNase adaptor protein YicC

Transcription units:
- yicC, from promoter yicCp, start -31 from yicC, sequence cattatacggacttccggcggttattcctatcctgacaaggcatcgatggctataatcctTccacctctccttttataaac; ends at a mapped terminator. Weak evidence, PMID 2664418.
